MNXR96796: Chloride transport out via proton antiport (2:1) (periplasm)

Reaction: PMF [side 1] + 2 chloride [side 2] = PMF [side 2] + 2 chloride [side 1]
Mass and charge balanced. Transport between compartments.
Compounds:
- PMF (MNXM01; mnx:PMF), H, charge 1, SMILES [H+]
- chloride (MNXM735978; chebi:17996), Cl, charge -1, SMILES [Cl-]

The same reaction in each source database:
- BiGG CLt3_2pp (Chloride transport out via proton antiport (2:1) (periplasm)): 2 Chloride [cytosol] + H+ [periplasm] = H+ [cytosol] + 2 Chloride [periplasm]
- BiGG CLt3r_2 (Chloride transport via proton antiport (2:1) (periplasm)): 2 Chloride [cytosol] + H+ [extracellular] = H+ [cytosol] + 2 Chloride [extracellular]
- MetaCyc RXN0-2501 (chloride:proton antiport): 2 chloride [outside] + H+ [inside] <=> 2 chloride [inside] + H+ [outside]
- Rhea 29567: 2 chloride(in) + H(+)(out) = 2 chloride(out) + H(+)(in)
- ModelSEED rxn08233 (Chloride/proton antiport; RXN0-2501.cp; chloride ion transport out via antiport; chloride transport out via proton antiport (2:1); chloride:proton antiport): H+ [inside] + 2 Cl- [outside] = H+ [outside] + 2 Cl- [inside]
- ModelSEED rxn30474 (chloride ion transport out via antiport; Chloride/proton antiport; Clt3; chloride transport out via proton antiport (2:1); chloride:proton antiport): H+ [inside] + 2 Cl- [outside] = H+ [outside] + 2 Cl- [inside]
